# elastase LasB neutral metalloproteinase; pseudolysin precursor (lasB, PA3724)

Organism: Pseudomonas aeruginosa PAO1
Location: Extracellular
General function: cellular protein metabolic process, elastin biosynthetic process, elastin catabolic process, elastin catabolic process, proteolysis, bacterial-type flagellum-dependent swarming motility, single-species biofilm formation, bacterial-type flagellum-dependent swarming motility, single-species biofilm formation, protein secretion by the type II secretion system, protein transport by the Sec complex, interaction with host via protein secreted by type II secretion system
Specific function: metalloendopeptidase activity

## Reactions
a protein + H2O => a peptide
a protein + H2O => 2 a peptide

## Gene Ontology
Function: metalloendopeptidase activity
Process: cellular protein metabolic process; elastin biosynthetic process; elastin catabolic process; elastin catabolic process; proteolysis; bacterial-type flagellum-dependent swarming motility; single-species biofilm formation; bacterial-type flagellum-dependent swarming motility; single-species biofilm formation; protein secretion by the type II secretion system; protein transport by the Sec complex; interaction with host via protein secreted by type II secretion system